Automatic matches of the figure's words to Homo sapiens gene names (unchecked): TGFB1, TGFB2, TGFB3, ZFYVE9, SAR1A, SMAD2, SMAD3, SMAD4, SMAD7, TXN, VAC14

Caption: Small molecule inhibitors of TßR1 such as ALK4 blocks Smad2/3 activation by preventing their binding to the kinase domain of ALK5. Inability to phosphorylate Smad2/3 results in abrogation of Smad-dependent TGF-ß responses such as collagen synthesis and myofibroblast transformation. Peptide aptamers displaying the Smad-binding domains of particular Smad-interacting proteins such as SARA (Trx-SARA) prevent recruitment of essential cofactors to the activated Smad complex, and selectively prevent Smad-mediated transcriptional responses. Commonly used drugs such as the PPAR-gamma agonist rosiglitazone, and the Abl tyrosine kinase inhibitor imatinib mesylate block signal transduction downstream from TßR1.
Paper: ANTI-TGF-ß THERAPY IN FIBROSIS: RECENT PROGRESS AND IMPLICATIONS FOR SYSTEMIC SCLEROSIS. John Varga, et al. Curr Opin Rheumatol. ;20(6):720-728. PMC4541793, F3
Pathway figure: ANTI-TGF-ß THERAPY IN FIBROSIS: RECENT PROGRESS AND IMPLICATIONS FOR SYSTEMIC SCLEROSIS
